# ING4 (inhibitor of growth family member 4)

Organism: Homo sapiens
Source: UbiBrowser, known E3 ligase substrates

E3 family: Other

Substrates (1):
- RELA (RELA proto-oncogene, NF-kB subunit): ING4 bound to p65 and delivered the Lys-48-linked polyubiquitin to Lys-62 residue of p65, leading to ubiquitination of p65 and degradation; PMID 23624912
